SLC7A11 (solute carrier family 7, (cationic amino acid transporter, y+ system) member 11)
Signalling relations curated in SPIKE. Organism: Homo sapiens.

Upstream: MIR122 inhibits (-) SLC7A11. Luciferase activity assay [Tsai 2009, PMID 19296470]
Interacts with: SLC3A2 (IP) [PMID 16189514]; BAAT (IP) [PMID 16189514]